Pathway figure: Comparison of gene expression in RAW264.7 (RAW) and TGEM cells treated with KLA for the TLR4 signaling pathway
Paper: Analysis of inflammatory and lipid metabolic networks across RAW264.7 and thioglycolate-elicited macrophages. Mano R. Maurya, et al. J Lipid Res. 2013 Sep;54(9):2525-2542. PMC3735949, F3
Candidate Homo sapiens genes, from OCR of the figure and alias matching: LY96, CD14, TICAM2, TICAM1, TIRAP, MAL, FADD, IRAK3, RIPK1, IRAK4, TRAF3, IRAK1, CASP8, TNFAIP3, MAP3K7, IKBKG, IKBKB, TBK1, MAP2K1, NFKBIB, MAP2K2, IRF7, IRF3, IRF5, RELA, REL, 108348016, RELB, TNF, IL1A, IFNA1, IFNB1, PTGS2, MT-CO2, NOS2, VCAM1, CTRL

Caption: Comparison of gene expression in RAW264.7 (RAW) and TGEM cells treated with KLA for the TLR4 signaling pathway. Ctrl, control.
